Agmatine
Homo sapiens, Comparative Toxicogenomics Database, MeSH D000376

Interactions in context:
- Agmatine inhibits the reaction [Palmitic Acid results in decreased phosphorylation of AKT1 protein] (PMID 35747990)
- dorsomorphin inhibits the reaction [Agmatine inhibits the reaction [Palmitic Acid results in decreased phosphorylation of AKT1 protein]] (PMID 35747990)
- Agmatine inhibits the reaction [Palmitic Acid results in decreased expression of EDN1 protein] (PMID 35747990)
- Agmatine inhibits the reaction [Palmitic Acid results in decreased expression of EDNRA protein] (PMID 35747990)
- Agmatine inhibits the reaction [Palmitic Acid results in increased activity of and results in decreased phosphorylation of NOS3 protein] (PMID 35747990)
- dorsomorphin inhibits the reaction [Agmatine inhibits the reaction [Palmitic Acid results in increased activity of and results in decreased phosphorylation of NOS3 protein]] (PMID 35747990)
- Agmatine inhibits the reaction [SLC47A1 protein results in increased uptake of 1-Methyl-4-phenylpyridinium] (PMID 22419765)
- Agmatine inhibits the reaction [SLC47A2 protein results in increased uptake of 1-Methyl-4-phenylpyridinium] (PMID 22419765)

Effects on cell and tissue processes:
- [Hydrogen Peroxide affects arginine metabolic process] which results in increased abundance of Agmatine, in Myocytes, Cardiac, Cell Line, Transformed (PMID 35227738)
- Agmatine inhibits the reaction [[Palmitic Acid affects ATP metabolic process] which results in decreased abundance of Adenosine Triphosphate], in Microvessels, Endothelial Cells, Cell Line, Intracellular Space (PMID 35747990)
- dorsomorphin inhibits the reaction [Agmatine inhibits the reaction [[Palmitic Acid affects ATP metabolic process] which results in decreased abundance of Adenosine Triphosphate]], in Microvessels, Endothelial Cells, Cell Line, Intracellular Space (PMID 35747990)
- Agmatine inhibits the reaction [Palmitic Acid results in decreased cellular metabolic process], in Microvessels, Endothelial Cells, Cell Line (PMID 35747990)
- Agmatine inhibits the reaction [Palmitic Acid results in decreased cellular respiration], in Microvessels, Endothelial Cells, Cell Line (PMID 35747990)
- Agmatine inhibits the reaction [[Palmitic Acid affects cholesterol metabolic process] which results in increased abundance of Cholesterol], in Microvessels, Endothelial Cells, Cell Line (PMID 35747990)
- dorsomorphin inhibits the reaction [Agmatine inhibits the reaction [[Palmitic Acid affects cholesterol metabolic process] which results in increased abundance of Cholesterol]], in Microvessels, Endothelial Cells, Cell Line (PMID 35747990)
- Agmatine inhibits the reaction [[Palmitic Acid affects lipid metabolic process] which results in increased abundance of Cholesterol], in Microvessels, Endothelial Cells, Cell Line (PMID 35747990)
- Agmatine inhibits the reaction [[Palmitic Acid affects lipid metabolic process] which results in increased abundance of Triglycerides], in Microvessels, Endothelial Cells, Cell Line (PMID 35747990)
- dorsomorphin inhibits the reaction [Agmatine inhibits the reaction [[Palmitic Acid affects lipid metabolic process] which results in increased abundance of Cholesterol]], in Microvessels, Endothelial Cells, Cell Line (PMID 35747990)
- dorsomorphin inhibits the reaction [Agmatine inhibits the reaction [[Palmitic Acid affects lipid metabolic process] which results in increased abundance of Triglycerides]], in Microvessels, Endothelial Cells, Cell Line (PMID 35747990)
- [bisphenol F affects metabolic process] which affects the abundance of Agmatine, in Colon (PMID 34774955)
- Agmatine inhibits the reaction [[Palmitic Acid affects nitric oxide metabolic process] which results in decreased abundance of Nitric Oxide], in Microvessels, Endothelial Cells, Cell Line (PMID 35747990)
- dorsomorphin inhibits the reaction [Agmatine inhibits the reaction [[Palmitic Acid affects nitric oxide metabolic process] which results in decreased abundance of Nitric Oxide]], in Microvessels, Endothelial Cells, Cell Line (PMID 35747990)
- Agmatine inhibits the reaction [[Palmitic Acid affects reactive oxygen species metabolic process] which results in increased abundance of Reactive Oxygen Species], in Microvessels, Endothelial Cells, Cell Line, Mitochondria (PMID 35747990)
- Agmatine inhibits the reaction [[Palmitic Acid affects triglyceride metabolic process] which results in increased abundance of Triglycerides], in Microvessels, Endothelial Cells, Cell Line (PMID 35747990)
- dorsomorphin inhibits the reaction [Agmatine inhibits the reaction [[Palmitic Acid affects triglyceride metabolic process] which results in increased abundance of Triglycerides]], in Microvessels, Endothelial Cells, Cell Line (PMID 35747990)
